AP2B1: pathway-derived functional interactions
Reactome functional interaction network. Organism: Homo sapiens.

AP2B1 acts on [activation, same complex, shared input] WNT5A.
AP2B1 acts on [activation] FZD2, FZD5, ROR2.
AP2B1 inhibits (-) [inhibition, same complex, shared input] CD3D, CD3G, CD4, CFTR, IGF2R, IL7R, KIAA0319, M6PR, SCARB2, SLC18A3, SLC2A8, TF, TFRC, TGOLN2, VAMP4.
AP2B1 is acted on by [activation] ARF6, ARFGAP1.
AP2B1 is acted on by [catalysis, same complex, shared input] MAPK1, RPS6KA1, RPS6KA2, RPS6KA3, RPS6KA4, RPS6KA5, RPS6KA6.
AP2B1 is acted on by [catalysis] DNAL4, PRKCA, PRKCB, PRKCG.
AP2B1 is functionally linked, without direction, to [same complex, shared input] AAK1, ACTR2, ACTR3, ADRB2, AGFG1, AMPH, AP2A1, AP2A2, AP2M1, AP2S1, APOB, AREG, ARPC1A, ARPC2, ARPC3, ARPC4, ARPC5, ARRB1, ARRB2, ATP6V1H, AVP, AVPR2, BIN1, BTC, CBL, CD74, CD8B, CHRM2, CLTA, CLTB, CLTC, CLTCL1, CTTN, DAB2, DNAJC6, DNM1, DNM2, DVL2, EFNB1, EFNB2, EFNB3, EGF, EGFR, EPGN, EPHB1, EPHB2, EPHB3, EPHB4, EPHB6, EPS15L1, EREG, FCHO1, FCHO2, FNBP1, FNBP1L, FZD4, GAK, GAPVD1, GRB2, HBEGF, HGS, HIP1, HIP1R, HLA-DPA1, HLA-DPB1, HLA-DQA1, HLA-DQA2, HLA-DQB1, HLA-DQB2, HLA-DRA, HLA-DRB1, HLA-DRB3, HLA-DRB4, HLA-DRB5, HSPA8, ITSN1, KIF4A, KIF4B, L1CAM, LDLR, LDLRAP1, LRP2, NECAP1, NGF, NTRK1, OCRL, PACSIN2, PCSK9, PICALM, PIK3C2A, RAB5A, REPS1, REPS2, RPS27A, SGIP1, SH3GL2, SH3KBP1, SNX9, STAM, STAM2, STON2, SYNJ1, SYNJ2, SYT1, SYT2, SYT9, TGFA, TRIP10, UBA52, UBB, UBC, VAMP2, VAMP3, VAMP7, VAMP8, VLDLR, WASL.
AP2B1 is functionally linked, without direction, to [shared input] GRIA1, GRIA2, GRIA3, GRIA4, GRIP1, GRIP2, PICK1.
AP2B1 is inhibited by (-) [inhibition, same complex, shared input] EPN1, EPN2, EPS15.
AP2B1 is inhibited by (-) [inhibition] UBQLN2.